Signed pathway graph from Reactome. Organism: Homo sapiens.

- ATP activates or gives rise to (+) ADP; Tat-containing early elongation complex with hyperphosphorylated Pol II CTD and phospho-NELF
- DSIF:NELF:early elongation complex activates or gives rise to (+) Tat-containing early elongation complex with hyperphosphorylated Pol II CTD; Cap Binding Complex (CBC)
- Tat:P-TEFb(Cyclin T1:Cdk9) complex is a complex of TAT protein, P-TEFb(Cyclin T1:Cdk9) complex
- Tat:P-TEFb(Cyclin T1:Cdk9) complex activates or gives rise to (+) Tat-containing early elongation complex with hyperphosphorylated Pol II CTD; Cap Binding Complex (CBC)
- Tat-containing early elongation complex with hyperphosphorylated Pol II CTD activates or gives rise to (+) ADP; Tat-containing early elongation complex with hyperphosphorylated Pol II CTD and phospho-NELF
- Tat-containing early elongation complex with hyperphosphorylated Pol II CTD and phospho-NELF activates or gives rise to (+) ADP; Tat-containing early elongation complex with hyperphosphorylated Pol II CTD and phospho-NELF
- HIV-1 elongation complex containing Tat is a complex of TFIIH, TCEA1, Tat-containing early elongation complex with hyperphosphorylated Pol II CTD and phospho-NELF, FACT complex, ELL, Elongin Complex

Genes (4): CTD, ELL, TAT, TCEA1

Pathway: Formation of HIV-1 elongation complex containing HIV-1 Tat